Automatic matches of the figure's words to Homo sapiens gene names (unchecked): SMAD3, STAT3, SMAD4, PTEN, FOXP3

Caption: Low pH induces differentiation of T cell into Tregs. Tumor-derived exosomes contain TGF-β, which acts on the receptor on the surface of T cells to activate the SMAD signaling pathway and promote the expression of Foxp3. Tumor-derived exosomes contain IL-10, which acts on receptors on the T cell surface to activate the JAK/STAT signaling pathways and promote Foxp3 expression. Tumor-derived exosomes contain miR-214, which enters Tregs by endocytosis, inhibits the expression of PTEN protein, and then promotes the expression of the cycle-related transcription factor E2F by activating the PI3K signaling pathway and promote Tregs proliferation. PTEN maintains the stability of Tregs by inhibiting the activation of PI3K/Akt to stabilize the expression of CD25 and promotes the induction of the JAK-STAT signaling pathway to maintains the stability of Tregs
Paper: Effects of tumor metabolic microenvironment on regulatory T cells. Yi-an Wang, et al. Mol Cancer. 2018;17:168. PMC6260778, F7
Pathway figure: Low pH induces differentiation of T cell into Tregs
